iWFL_1372: Lipopolysaccharide Biosynthesis,  Recycling
Organism: Escherichia coli W
9 reactions and 5 genes.

1. UDP-N-acetylglucosamine 4-epimerase (UAG4Ei_copy1), EC 5.1.3.7, 5.1.3.2
   UDP-N-acetyl-D-glucosamine -> UDP-N-acetyl-D-galactosamine  (cytosol)
   Genes: yjdL

2. Glucosyltransferase I LPS R1 core synthesis (GLCR1TRB1)
   R1 glucosyl inner core oligosaccharide lipid A with laurate + UDPglucose -> R1 glucosyl glucosyl inner core oligosaccharide lipid A with laurate + H+ + UDP  (cytosol)
   Genes: yphE

3. Galactosyltransferase I  LPS R1 core synthesis (GALR1TRB1)
   R1 glucosyl glucosyl glucosyl inner core oligosaccharide lipid A with laurate + UDPgalactose -> R1 galactosyl glucosyl glucosyl glucosyl inner core oligosaccharide lipid A with laurate + H+ + UDP  (cytosol)
   Genes: yphB

4. Galactosyltransferase II  LPS R1 core synthesis (GALR1TRB2)
   R1 galactosyl glucosyl glucosyl glucosyl inner core oligosaccharide lipid A with laurate + UDPgalactose -> Core oligosaccharide lipid A with laurate + H+ + UDP  (cytosol)
   Genes: yphD

5. LPS heptose kinase II  LPS core synthesis (HEPKB2)
   ATP + Heptosyl phospho heptosyl heptosyl kdo2 lipidA with laurate -> ADP + H+ + R1 inner core oligosaccharide lipid A E coli with laurate  (cytosol)
   Genes: yphC

6. Glucosyltransferase I LPS R1 core synthesis (GLCR1TRA1)
   R1 glucosyl inner core oligosaccharide lipid A + UDPglucose -> R1 glucosyl glucosyl inner core oligosaccharide lipid A + H+ + UDP  (cytosol)
   Genes: yphE

7. LPS heptose kinase II  LPS core synthesis (HEPKA2)
   ATP + Heptosyl-phospho-heptosyl-heptosyl-kdo2-lipidA -> ADP + H+ + R1 inner core oligosaccharide lipid A E coli  (cytosol)
   Genes: yphC

8. Galactosyltransferase I  LPS R1 core synthesis (GALR1TRA1)
   R1 glucosyl glucosyl glucosyl inner core oligosaccharide lipid A + UDPgalactose -> R1 galactosyl glucosyl glucosyl glucosyl inner core oligosaccharide lipid A + H+ + UDP  (cytosol)
   Genes: yphB

9. Galactosyltransferase II  LPS R1 core synthesis (GALR1TRA2)
   R1 galactosyl glucosyl glucosyl glucosyl inner core oligosaccharide lipid A + UDPgalactose -> Core oligosaccharide lipid A + H+ + UDP  (cytosol)
   Genes: yphD

Genes: yjdL, yphE, yphD, yphB, yphC